A hypothetical model for association of four subcomplexes in the FA core complex
FAAP100 is essential for activation of the Fanconi anemia-associated DNA damage response pathway. Chen Ling, et al. EMBO J. 2007 Apr 18;26(8):2104-2114. PMC1852792, F6

A hypothetical model for association of four subcomplexes in the FA core complex. The four predicted subcomplexes are indicated by different colors. FAAP24 is a new component of the FA core complex that interacts with the C-terminus of FANCM and may target FANCM to structured DNA that mimics intermediates formed during the replication or repair of damaged DNA (). FANCD2 (red) and the E2 ubiquitin conjugating enzyme UBE2T (pink) may interact with FANCE () and FANCL (), respectively.

Possible Homo sapiens genes, matched automatically to the figure's text: FAAP24, FAAP100, UBE2T
